A KEGG ortholog group

Pathways
Wnt signaling pathway (map04310)

Diseases
Deafness, autosomal recessive (H00605)

Functional classification
KEGG Orthology (KO) > Brite Hierarchies > Protein families: metabolism > Protein kinases
Enzymes > 2. Transferases > 2.7  Transferring phosphorus-containing groups > 2.7.10  Protein-tyrosine kinases > 2.7.10.1  receptor protein-tyrosine kinase
Protein kinases > Receptor tyrosine kinases (RTK) > ROR family

Name of this ortholog: receptor tyrosine kinase-like orphan receptor 1
KEGG ortholog K05122
Symbol: ROR1, NTRKR1
EC: 2.7.10.1

Genes in model organisms
Homo sapiens (human): ROR1
Mus musculus (house mouse): Ror1
Drosophila melanogaster (fruit fly): Ror
Rattus norvegicus (rat): Ror1
Danio rerio (zebrafish): ror1

References
Green JL et al. Ror receptor tyrosine kinases: orphans no more. Trends Cell Biol 18:536-44 (2008) doi:10.1016/j.tcb.2008.08.006
Masiakowski P and Carroll RD. A novel family of cell surface receptors with tyrosine kinase-like domain. J Biol Chem 267:26181-90 (1992) PMID:1334494
